C87-trans-keto-mycolate-pks13 (cpd22502) in ModelSEED biochemistry

formula C86H167O3R, charge 0; SMILES *C(=O)C(CCCCCCCCCCCCCCCCCCCCCCCCCC)[C@H](O)CCCCCCCCCCCCCCCCC1CC1C(C)CCCCCCCCCCCCCCCCC(=O)C(C)CCCCCCCCCCCCCCCCC

Synonyms: a C87-trans-keto-mycolate-[pks13]

MetaCyc C87-trans-keto-mycolate-pks13

Formed in:
- 2 H+ + 3-oxo-C87-trans-keto-mycolate-pks13 <=> C87-trans-keto-mycolate-pks13 (rxn26569, EC 1.-.-.-)
Consumed in:
- C87-trans-keto-mycolate-pks13 + D-mannopyranosyl-1-phosphoheptaprenol <=> 6-O-trans-keto-mycolyl-beta-D-mannopyranosyl-1-phosphoheptaprenol + Polyketide-ACP-Proteins (rxn26612)
- Acceptor + C87-trans-keto-mycolate-pks13 <=> Donor-H2 (rxn44959)
- C87-trans-keto-mycolate-pks13 + D-mannopyranosyl-1-phosphoheptaprenol <=> H+ + RH + 6-O-trans-keto-mycolyl-beta-D-mannopyranosyl-1-phosphoheptaprenol (rxn45122)